Adgrv1 (MGI:MGI:1274784)
Organism: Mus musculus
Type: Gene Ontology causal activity model

Annotated activities:
- Adgrv1 acts causally upstream of or within establishment of protein localization (occurs in cochlear inner hair cell; occurs in cochlea; primary input Pdzd7) [mutant phenotype: PMID 24334608]
- Adgrv1 acts causally upstream of or within visual perception [mutant phenotype: PMID 16775142]
- Adgrv1 acts causally upstream of or within inner ear development (results in development of organ of Corti) [mutant phenotype: PMID 16775142]
- Adgrv1 acts causally upstream of or within establishment of protein localization (occurs in cochlear outer hair cell; occurs in cochlea; primary input Pdzd7) [mutant phenotype: PMID 24334608]
- Adgrv1 acts causally upstream of or within inner ear receptor cell stereocilium organization (occurs in cochlea) [mutant phenotype: PMID 17295842]
- Adgrv1 acts causally upstream of or within sensory perception of sound [mutant phenotype: PMID 17329413]
- Adgrv1 acts causally upstream of or within detection of mechanical stimulus involved in sensory perception of sound (occurs in organ of Corti; occurs in cochlear inner hair cell) [mutant phenotype: PMID 16775142]
- Adgrv1 acts causally upstream of or within inner ear receptor cell stereocilium organization [mutant phenotype: PMID 17567809]
- Adgrv1 acts causally upstream of or within nervous system process [mutant phenotype: PMID 11545713]
- Adgrv1 acts causally upstream of or within cellular response to calcium ion [direct assay: PMID 24191038]
- Adgrv1 acts causally upstream of or within detection of mechanical stimulus involved in sensory perception of sound (occurs in organ of Corti; occurs in cochlear outer hair cell) [mutant phenotype: PMID 16775142]
- Adgrv1 acts causally upstream of or within sensory perception of sound (occurs in cochlea) [mutant phenotype: PMID 17295842]
- Adgrv1 acts causally upstream of or within positive regulation of cAMP/PKA signal transduction [direct assay: PMID 24191038]
- Adgrv1 has myosin binding; input Myo7a [physical interaction: PMID 17567809]
- Adgrv1 has protein binding; input Gnaq [physical interaction: PMID 24191038]
- Adgrv1 has protein binding; input Whrn [physical interaction: PMID 25406310]
- Adgrv1 has protein binding; input Gnas [physical interaction: PMID 24191038]
Other statements:
- Adgrv1 (located in periciliary membrane compartment (part of camera-type eye photoreceptor cell)) [direct assay: PMID 24334608]
- Adgrv1 (located in periciliary membrane compartment (part of retina)) [direct assay: PMID 17906286]
- Adgrv1 (located in periciliary membrane compartment) [direct assay: PMID 21212183]
- Adgrv1 (located in perinuclear region of cytoplasm) [direct assay: PMID 21212183]
- Adgrv1 (located in photoreceptor connecting cilium (part of retina)) [direct assay: PMID 17906286]
- Adgrv1 (located in plasma membrane (part of cochlear inner hair cell; part of organ of Corti)) [direct assay: PMID 16775142]
- Adgrv1 (located in plasma membrane (part of cochlear outer hair cell; part of organ of Corti)) [direct assay: PMID 16775142]
- Adgrv1 (located in stereocilia ankle link (part of cochlea)) [direct assay: PMID 17295842]
- Adgrv1 (located in stereocilia ankle link (part of cochlear inner hair cell; part of cochlea)) [direct assay: PMID 24334608]
- Adgrv1 (located in stereocilia ankle link (part of cochlear outer hair cell; part of cochlea)) [direct assay: PMID 24334608]
- Adgrv1 (part of USH2 complex) [direct assay: PMID 25406310]
- Adgrv1 (part of signaling receptor complex) [sequence orthology: PMID 23382219]
- Adgrv1 (part of stereocilia ankle link complex) [direct assay: PMID 17567809]